Organism: Clostridium botulinum (strain Eklund 17B / Type B)

Member: tRNA (guanine-N(7)-)-methyltransferase, gene trmB (CLL_A0894), UniProt B2TM00, EC 2.1.1.33
  guanosine(46) in tRNA + S-adenosyl-L-methionine = N(7)-methylguanosine(46) in tRNA + S-adenosyl-L-homocysteine [RHEA:42708]
  Function: Catalyzes the formation of N(7)-methylguanine at position 46 (m7G46) in tRNA.
  Evidence for the pathway: by sequence model

Pathway: N(7)-methylguanine-tRNA biosynthesis (trna modification) in Clostridium botulinum (strain Eklund 17B / Type B).
